Equation: biocytin + H2O = biotin + L-lysine
Left side:
- biocytin [biocytin zwitterion]: CHEBI:195545; formula C16H28N4O4S, charge 0; SMILES [NH3+][C@@H](CCCCNC(=O)CCCC[C@@H]1SC[C@@H]2NC(=O)N[C@@H]21)C(=O)[O-]
- H2O [water]: CHEBI:15377; formula H2O, charge 0; SMILES O
Right side:
- biotin [biotinate]: CHEBI:57586; formula C10H15N2O3S, charge -1; SMILES O=C([O-])CCCC[C@@H]1SC[C@@H]2NC(=O)N[C@@H]21
- L-lysine [L-lysinium(1+)]: CHEBI:32551; formula C6H15N2O2, charge 1; SMILES [NH3+]CCCC[C@H]([NH3+])C(=O)[O-]
Reaction SMILES (left to right): [H][C@]12CS[C@@H](CCCCC(=O)NCCCC[C@H]([NH3+])C(=O)[O-])[C@@]1([H])NC(=O)N2.[H]O[H]>>[H][C@]12CS[C@@H](CCCCC(=O)[O-])[C@@]1([H])NC(=O)N2.[NH3+]CCCC[C@H]([NH3+])C(=O)[O-]
Status: approved, chemically balanced.

Enzymes curated in Swiss-Prot (5 proteins, 5 organisms):
- Bos taurus (Bovine): BTD (A6QQ07; by similarity)
- Homo sapiens (Human): BTD (P43251; curator inference; PMID:9099842, PMID:9654207)
- Mus musculus (Mouse): Btd (Q8CIF4; by similarity)
- Rattus norvegicus (Rat): Btd (Q5FVF9; by similarity)
- Takifugu rubripes (Japanese pufferfish) (Fugu rubripes): btd (Q8AV84; by similarity)

Literature: PMID:7509806, PMID:8930409

Enzyme classification: EC 3.5.1.12, biotinidase
Cross-references: Reactome R-HSA-3076905.2; Reactome R-HSA-4167509.2; MetaCyc RXN-16474; KEGG R01077
Rhea entry RHEA:77171.
